Causal activity model. Organism: Homo sapiens.

1. neuropeptide activity, enabled by HCRT [PMID 9491897]
   input: HCRTR1 [PMID 9491897]
   occurs in: extracellular region [PMID 9742163]
   directly positively regulates (+) step 2 (HCRTR1 orexin receptor activity) [PMID PMID 26950369]
2. orexin receptor activity, enabled by HCRTR1 [PMID 26950369]
   input: GNAQ [PMID 32669442]
   occurs in: plasma membrane [PMID 26950369]
   part of: phospholipase C-activating G protein-coupled receptor signaling pathway (part of feeding behavior) [PMID 32669442]
   directly positively regulates (+) step 3 (GNAQ G protein activity) [PMID 26950369]
3. G protein activity, enabled by GNAQ [PMID 11024015]
   occurs in: cytoplasm [PMID 9175863]
   part of: phospholipase C-activating G protein-coupled receptor signaling pathway [PMID 20966218]

Gene products: GNAQ, HCRT, HCRTR1

Model: HCRTR1 binds the neuropeptide orexin-A to regulate food behavior. (Human)